Organism: Streptococcus mutans serotype c (strain ATCC 700610 / UA159)

Sub-pathway: D-glyceraldehyde 3-phosphate and glycerone phosphate from D-glucose
Step 2 of 4: Glucose-6-phosphate isomerase, gene pgi (SMU_307), UniProt Q9X670, EC 5.3.1.9
  alpha-D-glucose 6-phosphate = beta-D-fructose 6-phosphate [RHEA:11816]
  Location: Cytoplasm
  Evidence for the pathway: by sequence model
Step 3 of 4: ATP-dependent 6-phosphofructokinase, gene pfkA (SMU_1191), UniProt Q8DTX6, EC 2.7.1.11
  beta-D-fructose 6-phosphate + ATP = beta-D-fructose 1,6-bisphosphate + ADP + H(+) [RHEA:16109]
  Cofactors: Mg(2+)
  Regulation: Allosterically activated by ADP and other diphosphonucleosides, and allosterically inhibited by phosphoenolpyruvate.
  Location: Cytoplasm
  Function: Catalyzes the phosphorylation of D-fructose 6-phosphate to fructose 1,6-bisphosphate by ATP, the first committing step of glycolysis.
  Evidence for the pathway: by sequence model

Sub-pathway: D-glyceraldehyde 3-phosphate from glycerone phosphate
Step 1 of 1: Triosephosphate isomerase, gene tpiA (SMU_715), UniProt P72484, EC 5.3.1.1
  D-glyceraldehyde 3-phosphate = dihydroxyacetone phosphate [RHEA:18585]
  Location: Cytoplasm
  Function: Involved in the gluconeogenesis. Catalyzes stereospecifically the conversion of dihydroxyacetone phosphate (DHAP) to D-glyceraldehyde-3-phosphate (G3P).
  Evidence for the pathway: by sequence model

Sub-pathway: pyruvate from D-glyceraldehyde 3-phosphate
Step 2 of 5: Phosphoglycerate kinase, gene pgk (SMU_361), UniProt Q8DVV2, EC 2.7.2.3
  (2R)-3-phosphoglycerate + ATP = (2R)-3-phospho-glyceroyl phosphate + ADP [RHEA:14801]
  Location: Cytoplasm
  Evidence for the pathway: by sequence model
Step 3 of 5: 2,3-bisphosphoglycerate-dependent phosphoglycerate mutase, gene gpmA (SMU_596), UniProt P59161, EC 5.4.2.11
  (2R)-2-phosphoglycerate = (2R)-3-phosphoglycerate [RHEA:15901]
  Evidence for the pathway: by sequence model
Step 4 of 5: Enolase, gene eno (SMU_1247), UniProt Q8DTS9, EC 4.2.1.11
  (2R)-2-phosphoglycerate = phosphoenolpyruvate + H2O [RHEA:10164]
  Cofactors: Mg(2+)
  Location: Cytoplasm. Secreted. Cell surface
  Function: Catalyzes the reversible conversion of 2-phosphoglycerate (2-PG) into phosphoenolpyruvate (PEP). It is essential for the degradation of carbohydrates via glycolysis.
  Function: 'Moonlights' as a plasminogen receptor. Binds plasminogen and human salivary mucin MG2 when expressed on the bacterial cell surface, potentially allowing the bacterium to acquire surface-associated proteolytic activity that may help the dissemination through oral tissues and entrance into the blood stream.
  Evidence for the pathway: by sequence model

Pathway: glycolysis (carbohydrate degradation) in Streptococcus mutans serotype c (strain ATCC 700610 / UA159).
